Curated chemical-gene interactions, Comparative Toxicogenomics Database
Organism: Cricetulus griseus

Effects on cell and tissue processes:
- the compound results in decreased cellular respiration, in CHO Cells (PMID 33166605)

Compound: Antimycin A (MeSH D000968)
